NOTCH4 Activation and Transmission of Signal to the Nucleus

Organism: Homo sapiens
Source: Reactome R-HSA-9013700; GO: Notch signaling pathway (GO:0007219)

NOTCH4 is co-expressed with DLL4 (Delta-4) and JAG1 (Jagged-1) in the vascular system (Shutter et al. 2000, Uyttendaele et al. 2000). NOTCH4 can be activated by DLL4 and JAG1 when HMVECd cells (human primary endothelial cell line derived from neonatal dermal microvasculature) or HUVEC cells (human umbilical venous endothelial cell line) expressing recombinant mouse Notch4 are co-cultured with HMVECd or HUVEC cells expressing recombinant human or mouse DLL4 (Shawber et al. 2003, Shawber et al. 2007) or mouse Jag1 (Shawber et al. 2007). Activation of NOTCH4 by DLL4 and JAG1 could not be reproduced when the mouse fibroblast cell line NIH 3T3 or human embryonic kidney cell line HEK293 was transduced with Notch4- or either Dll4- or Jag1-expressing vectors and used in co-culture experiments (Aste-Amezaga et al. 2010, James et al. 2014).
Signaling by NOTCH4, similar to other NOTCH family proteins, involves proteolytic cleavage of the membrane-bound NOTCH4 receptor and release of the NOTCH4 intracellular domain fragment (NICD4) into the cytosol (Saxena et al. 2001, Das et al. 2004). NICD4 traffics from the cytosol to the nucleus, where it acts as a transcription factor (Lin et al. 2002).
References, PMID: 20161710, 12386158, 24667410, 11518718, 17948123, 10837024, 20804727, 12814948, 15123653, 10964583

Parent pathway: Signaling by NOTCH4

Steps in order:

Step 1. JAG1 binds NOTCH4
NTM-NEC 4 heterodimer + JAG1 -> JAG1:NOTCH4
Compartment: plasma membrane
JAG1 can activate NOTCH4 signaling, based on co-culture of JAG1-expressing and NOTCH4 expressing HUVEC cells (human umbilical vein endothelial cell line) (Shawber et al. 2007). JAG1 and NOTCH4 are upregulated in human ER+ breast cancers resistant to anti-estrogen therapy, which correlates with an increase in population of breast cancer stem cells (Simoes et al. 2015).
Where:
  NTM-NEC 4 heterodimer = complex of NOTCH4 Extracellular fragment (NECD4), NOTCH4(1337-2003)
  NOTCH4 Extracellular fragment (NECD4): with O-fucosyl-L-threonine at 40, O-fucosyl-L-serine at 79, O-fucosyl-L-serine at 210, O-fucosyl-L-threonine at 248, O-fucosyl-L-threonine at 290, O-fucosyl-L-threonine at 331, O-fucosyl-L-threonine at 369, O-fucosyl-L-serine at 451, O-fucosyl-L-threonine at 489, O-fucosyl-L-serine at 603, O-fucosyl-L-threonine at 705, O-fucosyl-L-serine at 743, O-fucosyl-L-threonine at 781, O-fucosyl-L-threonine at 820, O-fucosyl-L-threonine at 944, O-fucosyl-L-threonine at 982, O-fucosyl-L-threonine at 1060, O-fucosyl-L-serine at 1145, O-glucosyl-L-serine at 398, O-glucosyl-L-serine at 481, O-glucosyl-L-serine at 519, O-glucosyl-L-serine at 557, O-glucosyl-L-serine at 595, O-glucosyl-L-serine at 697, O-glucosyl-L-serine at 735, O-glucosyl-L-serine at 773, O-glucosyl-L-serine at 936, O-glucosyl-L-serine at 974, O-glucosyl-L-serine at 1052
  JAG1:NOTCH4 = complex of NTM-NEC 4 heterodimer, JAG1
References, PMID: 26387946, 17948123
Followed by: step 3

Step 2. DLL4 binds NOTCH4
DLL4 + NTM-NEC 4 heterodimer -> DLL4:NOTCH4
Compartment: plasma membrane
Both DLL4 and NOTCH4 are strongly expressed in the vascular endothelium and DLL4 is able to activate NOTCH4 signaling (Shutter et al. 2000, Shawber et al. 2003, Shawber et al. 2007). In mice, Notch4 and Dll4 are specifically expressed in arterial endothelial cells, and Dll4 is required for normal arterial patterning and development (Duarte et al. 2004).
Where:
  DLL4:NOTCH4 = complex of DLL4, NTM-NEC 4 heterodimer
References, PMID: 17948123, 10837024, 12814948, 15466159
Followed by: step 3

Step 3. ADAM10 cleaves NOTCH4
DLL4:NOTCH4,JAG1:NOTCH4 -> NOTCH4(1432-2003)
Compartment: plasma membrane
Catalysed by: ADAM10:Zn2+, metallopeptidase activity
Based on sequence similarity with other NOTCH family members and the requirement for knockout of both Notch1 and Notch4 in endothelial cells to recapitulate vasculature defects seen upon endothelial cell-specific Adam10 knockout, it is plausible that ADAM10 cleaves ligand-activated NOTCH4, releasing the membrane-bound NEXT4 fragment (Alabi et al. 2016).
Where:
  DLL4:NOTCH4,JAG1:NOTCH4 = any of DLL4:NOTCH4, JAG1:NOTCH4
  ADAM10:Zn2+ = complex of ADAM10, Zn2+
References, PMID: 27354212
Followed by: step 4

Step 4. Gamma-secretase cleaves NOTCH4
NOTCH4(1432-2003) [plasma membrane] -> NOTCH4(1467-2003) [cytosol] + NOTCH4(1432-1466) [plasma membrane]
Catalysed by: gamma-secretase complex [plasma membrane], aspartic-type endopeptidase activity (active unit: PSEN) (EC 3.4.23.-)
NEXT4 fragment of NOTCH4 is further cleaved at the S3 site by the gamma-secretase complex, which releases the intracellular domain NICD4 into the cytosol (Saxena et al. 2001, Das et al. 2004).
Where:
  gamma-secretase complex = complex of NCSTN, APH-1, PSEN, PSENEN
  APH-1 = any of APH1B, APH1A
  PSEN = any of PSEN2, PS1
  PSEN2 = complex of PSEN2(298-448), PSEN2(1-297)
  PS1 = complex of PSEN1(299-467), PSEN1(1-298)
References, PMID: 11518718, 15123653
Followed by: step 5
Leads on, in another pathway, to: NOTCH4 binds SMAD3 (in NOTCH4 Intracellular Domain Regulates Transcription); AKT1 phosphorylates NOTCH4 (in Negative regulation of NOTCH4 signaling)

Step 5. NICD4 traffics to the nucleus
NOTCH4(1467-2003) [cytosol] -> NOTCH4(1467-2003) [nucleoplasm]
Inhibited by: p-4S-NICD4:YWHAZ dimer [cytosol] (active unit: YWHAZ dimer)
The cytosolic NICD4 translocates to the nucleus. Trafficking of NICD4 to the nucleus is negatively regulated by binding of NICD4 to 14-3-3-zeta (YWHAZ), which happens upon NICD4 phosphorylation by activated AKT1 (Ramakrishnan et al. 2015).
Where:
  p-4S-NICD4:YWHAZ dimer = complex of YWHAZ dimer, p-4S-NOTCH4(1467-2003)
  YWHAZ dimer = complex of 2 YWHAZ
  p-4S-NOTCH4(1467-2003): with O-phospho-L-serine at 1495, O-phospho-L-serine at 1847, O-phospho-L-serine at 1865, O-phospho-L-serine at 1917
References, PMID: 25740432
Leads on, in another pathway, to: Unknown kinase phosphorylates NICD4 (in Negative regulation of NOTCH4 signaling)

Genes (11): ADAM10, APH1A, APH1B, DLL4, JAG1, NCSTN, NOTCH4, PSEN1, PSEN2, PSENEN, YWHAZ